ARF6-regulated shedding of tumor-cell derived plasma membrane microvesicles
ARF6-regulated shedding of tumor-cell derived plasma membrane microvesicles. Vandhana Muralidharan-Chari, et al. Curr Biol. ;19(22):1875-1885. PMC3150487, F7

A. Activated ARF6 facilitates tumor cell invasion by promoting invadopodia formation and microvesicle shedding. The formation of invadopodia and microvesicle release requires ARF6 and ERK. B. The signaling pathway downstream of ARF6-regulated ERK activation required for microvesicle shedding is shown on the right. ARF6-regulated ERK localization to and its activation at plasma membrane require PLD. ERK-induced phosphorylation of MLCK in turn, promotes MLC phosphorylation required for actomyosin-based membrane fission leading to microvesicle release.

Possible Homo sapiens genes, matched automatically to the figure's text: PRKCI, PRKCA, PRKCE, PRKCQ, PRKCG, PLD6, PLD1, MAPK3, PRKCD, MAPK1, PRKD3, ARF6, PRKCZ, PLD3, PLD4, PRKCH, PLD5, PRKCB, PLD2
